MNXR168478: reaction in the MetaNetX namespace

Reaction: diphosphate + 15-hydroxypentadecanoyl-CoA + AMP = 15-hydroxypentadecanoate + ATP + CoA
Mass and charge balanced.
Compounds:
- diphosphate (MNXM11; chebi:33019), HO7P2, charge -3, SMILES [H]OP(=O)([O-])OP(=O)([O-])[O-]
- 15-hydroxypentadecanoyl-CoA (MNXM146053; chebi:84205), C36H60N7O18P3S, charge -4, SMILES CC(C)(COP(=O)([O-])OP(=O)([O-])OC[C@H]1O[C@@H](N2C=NC3=C2N=CN=C3N)[C@H](O)[C@@H]1OP(=O)([O-])[O-])[C@@H](O)C(=O)NCCC(=O)NCCSC(=O)CCCCCCCCCCCCCCO
- AMP (MNXM728294; chebi:456215), C10H12N5O7P, charge -2, SMILES NC1=NC=NC2=C1N=CN2[C@@H]1O[C@H](COP(=O)([O-])[O-])[C@@H](O)[C@H]1O
- 15-hydroxypentadecanoate (MNXM33445; chebi:84203), C15H29O3, charge -1, SMILES O=C([O-])CCCCCCCCCCCCCCO
- ATP (MNXM3; chebi:30616), C10H12N5O13P3, charge -4, SMILES NC1=NC=NC2=C1N=CN2[C@@H]1O[C@H](COP(=O)([O-])OP(=O)([O-])OP(=O)([O-])[O-])[C@@H](O)[C@H]1O
- CoA (MNXM727276; chebi:57287), C21H32N7O16P3S, charge -4, SMILES CC(C)(COP(=O)([O-])OP(=O)([O-])OC[C@H]1O[C@@H](N2C=NC3=C2N=CN=C3N)[C@H](O)[C@@H]1OP(=O)([O-])[O-])[C@@H](O)C(=O)NCCC(=O)NCCS

The same reaction in each source database:
- Rhea 44220: 15-hydroxypentadecanoate + ATP + CoA = 15-hydroxypentadecanoyl-CoA + AMP + diphosphate
